MNXR131904: succinyl-diaminopimelate desuccinylase

Reaction: L-leucine (MNXM1106761) + L-aspartate (MNXM1364497) + H(+) (MNXM1) = Asp-Leu (MNXM167136) + H2O (WATER)
Mass and charge balanced.
EC numbers: 3.5.1.18 (succinyl-diaminopimelate desuccinylase)

The same reaction in each source database:
- SABIO-RK 13274: H2O + Asp-Leu = L-Leucine + L-Aspartate
